# AKAP5
Type: protein
Organism: Homo sapiens
Identifier: P24588
Protein name: A-kinase anchor protein 5

Targets:
1. AKAP5 up-regulates the activity of PPP3CC by relocalization. PMID 20694001
2. AKAP5 up-regulates the activity of PRKACA by relocalization. PMID 10939335